Organism: Escherichia coli K-12 MG1655
EC: 3.1.-.-
General function: Involved in carboxylesterase activity
Specific function: Displays esterase activity toward palmitoyl-CoA, malonyl-CoA and pNP-butyrate

References
PMID 9278503, PMID 10493123, PMID 16738553, PMID 15808744, PMID 8905232

Protein: Esterase ybfF (ybfF, b0686, UniProt P75736)